EC 2.4.2.16: urate-ribonucleotide phosphorylase (BRENDA)
Reaction: urate D-ribonucleotide + phosphate = Urate + alpha-D-ribose 1-phosphate
Class: Transferases > Glycosyltransferases > Pentosyltransferases
Synonyms: phosphorylase, urate ribonucleotide, UAR phosphorylase, urate ribonucleotide phosphorylase, urate-ribonucleotide:orthophosphate D-ribosyltransferase
KEGG pathways: Purine metabolism

Laster, L.; Blair, A. An intestinal phosphorylase for uric ribonucleoside (1963), J. Biol. Chem., 238, 3348-3357.
Organisms: Canis lupus familiaris, Cavia porcellus, Pigeon, Rattus norvegicus
Natural substrates and products: uric acid ribonucleoside + phosphate -> urate + D-ribose 1-phosphate [Cavia porcellus, Rattus norvegicus, Pigeon]; uric acid ribonucleoside + phosphate => urate + D-ribose 1-phosphate [Canis lupus familiaris]
Substrates and products: uric acid ribonucleoside + arsenate -> urate + D-ribose 1-phosphate [Cavia porcellus, Rattus norvegicus, Pigeon]; uric acid ribonucleoside + arsenate => urate + D-ribose 1-phosphate (reverse reaction not demonstrated, arsenate can replace phosphate at a lower reaction rate) [Canis lupus familiaris]
Inhibitors (-): 1-Ribosyluracil (1 mM, about 85% inhibition) [Canis lupus familiaris]; 2-thio-6-oxopurine (1 mM, 73% inhibition) [Canis lupus familiaris]; 2-Thiouracil (1 mM, 96% inhibition) [Canis lupus familiaris]; 4-amino-5-imidazolecarboxamide (1 mM, about 15% inhibition) [Canis lupus familiaris]; 5-methyluracil (1 mM, about 90% inhibition) [Canis lupus familiaris]; 5-methyluridine (1 mM, about 95% inhibition) [Canis lupus familiaris]; Colchicine (1 mM, 43% inhibition, competitive) [Canis lupus familiaris]; guanosine (1 mM, about 20% inhibition) [Canis lupus familiaris]; Inosine (1 mM, about 25% inhibition) [Canis lupus familiaris]; p-chloromercuribenzoate (reversed by cysteine) [Canis lupus familiaris]; Phenylbutazone (1 mM, 30% inhibition, competitive) [Canis lupus familiaris]; Uracil (1 mM, about 85% inhibition) [Canis lupus familiaris]; xanthine (1 mM, 35% inhibition) [Canis lupus familiaris]
Ki: 1.23 mM for Colchicine (37°C, pH 8.2) [Canis lupus familiaris]; 1.76 mM for Phenylbutazone (37°C, pH 8.2) [Canis lupus familiaris]
Specific activity: 4.6 µmol/min/mg [Canis lupus familiaris]
Source tissue: heart [Cavia porcellus, Rattus norvegicus, Pigeon]; kidney [Cavia porcellus, Rattus norvegicus, Pigeon, Canis lupus familiaris]; liver [Rattus norvegicus, Pigeon]; skeletal muscle [Rattus norvegicus]; small intestine mucosa [Rattus norvegicus, Pigeon, Canis lupus familiaris]; spleen (low activity) [Rattus norvegicus]; testis [Rattus norvegicus, Pigeon]
pH optimum: 7.5-8 (reaction with phosphate or arsenate) [Canis lupus familiaris]
pH range: 6-9.5 (pH 6.0: about 60% of maximal activity, pH 9.5: 45% of maximal activity) [Canis lupus familiaris]
pH stability: 4.5 (0°C, 10 min, 30% loss of activity, partially purified enzyme) [Canis lupus familiaris]
Thermal stability: 50 °C (pH 7.8, 5 min, 5% loss of activity, partially purified enzyme) [Canis lupus familiaris]; 60 °C (pH 7.8, 5 min, 40% loss of activity, partially purified enzyme) [Canis lupus familiaris]; 70 °C (pH 7.8, 5 min, 95% loss of activity, partially purified enzyme) [Canis lupus familiaris]; 80 °C (pH 7.8, 5 min, 100% loss of activity, partially purified enzyme) [Canis lupus familiaris]
Storage: -10°C, partially purified enzyme is stable for at least 2 months [Canis lupus familiaris]